# NHERF1
Organism: Homo sapiens

Complexes listed under this subunit:
NHERF1 x2 [PDB; PDB:6rqr, PDB:4q3h]